Flavivirus life cycle and fusion mechanism
The Antigenic Structure of Zika Virus and Its Relation to Other Flaviviruses: Implications for Infection and Immunoprophylaxis. Franz X. Heinz, et al. Microbiol Mol Biol Rev. 2017 Mar;81(1):e00055-16. PMC5312239, F2

Flavivirus life cycle and fusion mechanism. (A) The virus enters cells by receptor-mediated endocytosis and fuses its membrane by an acidic-pH-triggered mechanism in the endosome to release the viral RNA. The positive-stranded genomic RNA serves as the only viral mRNA and leads to the synthesis of a polyprotein that is co- and posttranslationally processed into three structural and seven nonstructural proteins. Virus assembly takes place at the ER membrane and leads to the formation of immature virions, which are further transported through the exocytic pathway. The acidic pH in the TGN causes structural changes that allow the cleavage of prM by the cellular protease furin and lead to the herringbone-like arrangement of E ( and ). At acidic pH, the cleaved pr part remains associated with the particles (preventing premature fusion in the TGN) and falls off at the neutral pH of the extracellular environment. Subviral particles (SVPs) are formed as a by-product of virion assembly and contain a lipid membrane and prM-E complexes but lack a capsid. SVPs are transported, processed, and released like whole virions. (B) Schematic of flavivirus membrane fusion. The acidic pH in the endosome causes the dissociation of the E dimer and exposure of the FL, which mediates the interaction with endosomal membranes. Further structural changes lead to the relocation of DIII and the formation of a trimer in a hairpin-like structure in which the FL and the TM regions are juxtaposed. These rearrangements provide the energy for membrane fusion and result in the merger of the two lipid bilayers. Color codes are as described in the legend of .
